double stranded rna induced gene expression

Organism: Homo sapiens
Source: BioCarta (as imported by the Pathway Interaction Database) rnapathway

Outcomes:
- protein ubiquitination: activators (+): IKKs {active}
- immune response: activators (+): NF-kappa-B {form 2}
- translational initiation: inhibited by: EIF-2-beta/EIF-2-gamma/EIF-2-alpha (+1)
- inflammatory response: activators (+): NF-kappa-B {form 2}
- apoptosis: activators (+): NF-kappa-B {form 2}
- cell proliferation: activators (+): NF-kappa-B {form 2}

Steps (the source gives no order; links and order are inferred where one step's product is used by another):

1.
Reaction: PRKR (EIF2AK2) -> PRKR (EIF2AK2) {active}
Enzyme or catalyst: dsRNA
Inhibited by: P58IPK (DNAJC3)
Next: step 5, step 2, step 4

2.
Reaction: NIK (MAP4K4) -> NIK (MAP4K4) {active}
Enzyme or catalyst: PRKR (EIF2AK2) {active}
Next: step 3

3.
Reaction: IKKs -> IKKs {active}
Enzyme or catalyst: NIK (MAP4K4) {active}
Where:
  IKKs = any of IKK-beta (IKBKB), IKK-alpha (CHUK), IKK3 (IKBKG)
  IKKs {active} = any of IKK-beta (IKBKB), IKK-alpha (CHUK), IKK3 (IKBKG)
Next: protein ubiquitination

4.
Reaction: EIF-2 -> EIF-2-beta/EIF-2-gamma/EIF-2-alpha (+1)
Enzyme or catalyst: PRKR (EIF2AK2) {active}
Where:
  EIF-2 = complex of EIF2-gamma (EIF2S3), EIF-2-beta (EIF2S2), EIF-2-alpha (EIF2S1)
  EIF-2-beta/EIF-2-gamma/EIF-2-alpha (+1) = complex of EIF2-gamma (EIF2S3), EIF-2-beta (EIF2S2), EIF-2-alpha (EIF2S1) {active}
Next: translational initiation

5.
Reaction: p53 (TP53) -> p53 (TP53) {active}
Enzyme or catalyst: PRKR (EIF2AK2) {active}

6. Transport
Reaction: NF-kappa-B {form 2} [cytoplasm] -> NF-kappa-B {form 2} [nucleus]
Where:
  NF-kappa-B {form 2} = complex of p50, RELA
Next: step 7, step 8, apoptosis, inflammatory response, cell proliferation, immune response

7. Gene expression
Product: IFN-beta (IFNB1)
Activators (+): NF-kappa-B {form 2} [nucleus]

8. Gene expression
Product: IFN (IFNA1)
Activators (+): NF-kappa-B {form 2} [nucleus]

Genes (13): CHUK, DNAJC3, EIF2AK2, EIF2S1, EIF2S2, EIF2S3, IFNA1, IFNB1, IKBKB, IKBKG, MAP4K4, RELA, TP53